AKAP11 (A-kinase anchoring protein 11)
Homo sapiens, PhosphoSitePlus regulatory sites

Protein type: Adaptor/scaffold; Motility/polarity/chemotaxis
UniProt: Q9UKA4

Modified sites with a known effect (1):
- T1136 phosphorylation: AKEFAPAtPPSTPHN | function: molecular association, regulation; intracellular localization | protein binding: GSK3B (induced) | note: AKAP11-GSK3B complexes are present in membrane ruffles. PKA modulates GSK3? binding to AKAP11. | PMID 26088133
